MNXR95919: Uptake of arachidate by the enterocytes

Reaction: eicosanoyl-CoA [side 1] + diphosphate [side 1] + AMP [side 1] = eicosanoate [side 2] + ATP [side 1] + CoA [side 1]
Mass and charge balanced. Transport between compartments.
Compounds:
- eicosanoyl-CoA (MNXM1103962; chebi:57380), C41H70N7O17P3S, charge -4, SMILES CCCCCCCCCCCCCCCCCCCC(=O)SCCNC(=O)CCNC(=O)[C@H](O)C(C)(C)COP(=O)([O-])OP(=O)([O-])OC[C@H]1O[C@@H](N2C=NC3=C2N=CN=C3N)[C@H](O)[C@@H]1OP(=O)([O-])[O-]
- diphosphate (MNXM11; chebi:33019), HO7P2, charge -3, SMILES [H]OP(=O)([O-])OP(=O)([O-])[O-]
- AMP (MNXM728294; chebi:456215), C10H12N5O7P, charge -2, SMILES NC1=NC=NC2=C1N=CN2[C@@H]1O[C@H](COP(=O)([O-])[O-])[C@@H](O)[C@H]1O
- eicosanoate (MNXM2976; chebi:32360), C20H39O2, charge -1, SMILES CCCCCCCCCCCCCCCCCCCC(=O)[O-]
- ATP (MNXM3; chebi:30616), C10H12N5O13P3, charge -4, SMILES NC1=NC=NC2=C1N=CN2[C@@H]1O[C@H](COP(=O)([O-])OP(=O)([O-])OP(=O)([O-])[O-])[C@@H](O)[C@H]1O
- CoA (MNXM727276; chebi:57287), C21H32N7O16P3S, charge -4, SMILES CC(C)(COP(=O)([O-])OP(=O)([O-])OC[C@H]1O[C@@H](N2C=NC3=C2N=CN=C3N)[C@H](O)[C@@H]1OP(=O)([O-])[O-])[C@@H](O)C(=O)NCCC(=O)NCCS

The same reaction in each source database:
- BiGG ARACHFATPc (Uptake of arachidate by the enterocytes): AMP C10H12N5O7P [cytosol] + Diphosphate [cytosol] + Arachidyl coenzyme A [cytosol] = ATP C10H12N5O13P3 [cytosol] + Coenzyme A [cytosol] + Arachidic acid [extracellular]
- VMH ARACHFATPc: ATP [cytosol] + Coenzyme A [cytosol] + arachidate [extracellular] => AMP [cytosol] + Diphosphate [cytosol] + arachidyl coenzyme A [cytosol]
